Fatty acid biosynthesis in Homo sapiens (Human)

Class: Lipid metabolism

Member: Peroxisomal succinyl-coenzyme A thioesterase, gene ACOT4, UniProt Q8N9L9, EC 3.1.2.3, 3.1.2.2
  succinyl-CoA + H2O => succinate + CoA + H(+) [RHEA:11516] PMID:16940157
  glutaryl-CoA + H2O => glutarate + CoA + H(+) [RHEA:40575] PMID:16940157
  hexadecanoyl-CoA + H2O => hexadecanoate + CoA + H(+) [RHEA:16645] PMID:16940157
  (9Z)-octadecenoyl-CoA + H2O => (9Z)-octadecenoate + CoA + H(+) [RHEA:40139] PMID:16940157
  (9Z,12Z)-octadecadienoyl-CoA + H2O => (9Z,12Z)-octadecadienoate + CoA + H(+) [RHEA:40143] PMID:16940157
  (5Z,8Z,11Z,14Z)-eicosatetraenoyl-CoA + H2O => (5Z,8Z,11Z,14Z)-eicosatetraenoate + CoA + H(+) [RHEA:40151] PMID:16940157
  decanoyl-CoA + H2O => decanoate + CoA + H(+) [RHEA:40059] PMID:16940157
  dodecanoyl-CoA + H2O => dodecanoate + CoA + H(+) [RHEA:30135] PMID:16940157
  tetradecanoyl-CoA + H2O => tetradecanoate + CoA + H(+) [RHEA:40119] PMID:16940157
  octadecanoyl-CoA + H2O => octadecanoate + CoA + H(+) [RHEA:30139] PMID:16940157
  eicosanoyl-CoA + H2O => eicosanoate + CoA + H(+) [RHEA:40147] PMID:16940157
  Location: Peroxisome
  Function: Catalyzes the hydrolysis of acyl-CoAs into free fatty acids and coenzyme A (CoASH), regulating their respective intracellular levels (PubMed:16940157). Functions as a peroxisomal succinyl-coenzyme A thioesterase that can also hydrolyze glutaryl-CoA and long chain saturated acyl-CoAs (PubMed:16940157).
  Evidence for the pathway: curator inference (PMID:16940157)
Member: 3-oxoacyl-[acyl-carrier-protein] reductase, gene CBR4, UniProt Q8N4T8, EC 1.1.1.100, 1.6.5.10
  a 3-oxoacyl-[ACP] + NADPH + H(+) => a (3R)-hydroxyacyl-[ACP] + NADP(+) [RHEA:17397] PMID:25203508
  a quinone + NADPH + H(+) => a quinol + NADP(+) [RHEA:46164] PMID:19000905
  Location: Mitochondrion matrix
  Evidence for the pathway: experimental (PMID:19571038, PMID:25203508)
Member: Very long chain fatty acid elongase 1, gene ELOVL1, UniProt Q9BW60, EC 2.3.1.199
  a very-long-chain acyl-CoA + malonyl-CoA + H(+) => a very-long-chain 3-oxoacyl-CoA + CO2 + CoA [RHEA:32727] PMID:19575253, PMID:20166112, PMID:20937905, PMID:29496980, PMID:30487246
  eicosanoyl-CoA + malonyl-CoA + H(+) => 3-oxodocosanoyl-CoA + CO2 + CoA [RHEA:35327] PMID:19575253, PMID:20937905
  (11Z)-eicosenoyl-CoA + malonyl-CoA + H(+) => 3-oxo-(13Z)-docosenoyl-CoA + CO2 + CoA [RHEA:36527] PMID:20937905
  docosanoyl-CoA + malonyl-CoA + H(+) => 3-oxotetracosanoyl-CoA + CO2 + CoA [RHEA:36507] PMID:19575253, PMID:20937905
  (13Z)-docosenoyl-CoA + malonyl-CoA + H(+) => 3-oxo-(15Z)-tetracosenoyl-CoA + CO2 + CoA [RHEA:36531] PMID:20937905
  tetracosanoyl-CoA + malonyl-CoA + H(+) => 3-oxohexacosanoyl-CoA + CO2 + CoA [RHEA:36515] PMID:20937905
  hexacosanoyl-CoA + malonyl-CoA + H(+) => 3-oxooctacosanyol-CoA + CO2 + CoA [RHEA:36519] PMID:20937905
  octadecanoyl-CoA + malonyl-CoA + H(+) => 3-oxoeicosanoyl-CoA + CO2 + CoA [RHEA:35319] PMID:19575253, PMID:20937905
  Location: Endoplasmic reticulum membrane; Multi-pass membrane protein
  Function: Catalyzes the first and rate-limiting reaction of the four reactions that constitute the long-chain fatty acids elongation cycle (PubMed:29496980, PubMed:30487246). This endoplasmic reticulum-bound enzymatic process allows the addition of 2 carbons to the chain of long- and very long-chain fatty acids (VLCFAs) per cycle. Condensing enzyme that exhibits activity toward saturated and monounsaturated acyl-CoA substrates, with the highest activity towards C22:0 acyl-CoA. May participate in the production of both saturated and monounsaturated VLCFAs of different chain lengths that are involved in multiple biological processes as precursors of membrane lipids and lipid mediators. Important for saturated C24:0 and monounsaturated C24:1 sphingolipid synthesis (PubMed:20937905). Indirectly inhibits RPE65 via production of VLCFAs.
  Evidence for the pathway: experimental (PMID:20166112, PMID:20937905, PMID:29496980)
Member: Very long chain fatty acid elongase 4, gene ELOVL4, UniProt Q9GZR5, EC 2.3.1.199
  a very-long-chain acyl-CoA + malonyl-CoA + H(+) => a very-long-chain 3-oxoacyl-CoA + CO2 + CoA [RHEA:32727] PMID:20937905
  tetracosanoyl-CoA + malonyl-CoA + H(+) => 3-oxohexacosanoyl-CoA + CO2 + CoA [RHEA:36515] PMID:20937905
  hexacosanoyl-CoA + malonyl-CoA + H(+) => 3-oxooctacosanyol-CoA + CO2 + CoA [RHEA:36519] PMID:20937905
  octacosanoyl-CoA + malonyl-CoA + H(+) => 3-oxo-triacontanoyl-CoA + CO2 + CoA [RHEA:36807]
  triacontanoyl-CoA + malonyl-CoA + H(+) => 3-oxo-dotriacontanoyl-CoA + CO2 + CoA [RHEA:43852]
  (19Z,22Z,25Z,28Z,31Z)-tetratriacontapentaenoyl-CoA + malonyl-CoA + H(+) => 3-oxo-(21Z,24Z,27Z,30Z,33Z)-hexatriacontapentaenoyl-CoA + CO2 + CoA [RHEA:36871]
  (4Z,7Z,10Z,13Z,16Z,19Z)-docosahexaenoyl-CoA + malonyl-CoA + H(+) => 3-oxo-(6Z,9Z,12Z,15Z,18Z,21Z)-tetracosahexaenoyl-CoA + CO2 + CoA [RHEA:36943]
  (7Z,10Z,13Z,16Z)-docosatetraenoyl-CoA + malonyl-CoA + H(+) => (9Z,12Z,15Z,18Z)-3-oxotetracosatetraenoyl-CoA + CO2 + CoA [RHEA:36479]
  (11Z,14Z,17Z,20Z,23Z)-hexacosapentaenoyl-CoA + malonyl-CoA + H(+) => 3-oxo-(13Z,16Z,19Z,22Z,25Z)-octacosapentaenoyl-CoA + CO2 + CoA [RHEA:36819]
  (13Z,16Z,19Z,22Z,25Z)-octacosapentaenoyl-CoA + malonyl-CoA + H(+) => 3-oxo-(15Z,18Z,21Z,24Z,27Z)-triacontapentaenoyl-CoA + CO2 + CoA [RHEA:36843]
  (15Z,18Z,21Z,24Z,27Z)-triacontapentaenoyl-CoA + malonyl-CoA + H(+) => 3-oxo-(17Z,20Z,23Z,26Z,29Z)-dotriacontapentaenoyl-CoA + CO2 + CoA [RHEA:36851] PMID:23479632
  (17Z,20Z,23Z,26Z,29Z)-dotriacontapentaenoyl-CoA + malonyl-CoA + H(+) => 3-oxo-(19Z,22Z,25Z,28Z,31Z)-tetratriacontapentaenoyl-CoA + CO2 + CoA [RHEA:36859]
  (21Z,24Z,27Z,30Z,33Z)-hexatriacontapentaenoyl-CoA + malonyl-CoA + H(+) => 3-oxo-(23Z,26Z,29Z,32Z,35Z)-octatriacontapentaenoyl-CoA + CO2 + CoA [RHEA:36875]
  (11Z,14Z,17Z,20Z)-hexacosatetraenoyl-CoA + malonyl-CoA + H(+) => (13Z,16Z,19Z,22Z)-3-oxooctacosatetraenoyl-CoA + CO2 + CoA [RHEA:36907]
  (13Z,16Z,19Z,22Z)-octacosatetraenoyl-CoA + malonyl-CoA + H(+) => 3-oxo-(15Z,18Z,21Z,24Z)-triacontatetraenoyl-CoA + CO2 + CoA [RHEA:36911]
  (15Z,18Z,21Z,24Z)-triacontatetraenoyl-CoA + malonyl-CoA + H(+) => 3-oxo-(17Z,20Z,23Z,26Z)-dotriacontatetraenoyl-CoA + CO2 + CoA [RHEA:36915] PMID:23479632
  (17Z,20Z,23Z,26Z)-dotriacontatetraenoyl-CoA + malonyl-CoA + H(+) => 3-oxo-(19Z,22Z,25Z,28Z)-tetratriacontatetraenoyl-CoA + CO2 + CoA [RHEA:36919]
  (19Z,22Z,25Z,28Z)-tetratriacontatetraenoyl-CoA + malonyl-CoA + H(+) => 3-oxo-(21Z,24Z,27Z,30Z)-hexatriacontatetraenoyl-CoA + CO2 + CoA [RHEA:36923]
  (21Z,24Z,27Z,30Z)-hexatriacontatetraenoyl-CoA + malonyl-CoA + H(+) => 3-oxo-(23Z,26Z,29Z,32Z)-octatriacontatetraenoyl-CoA + CO2 + CoA [RHEA:36927]
  (6Z,9Z,12Z,15Z,18Z,21Z)-tetracosahexaenoyl-CoA + malonyl-CoA + H(+) => 3-oxo-(8Z,11Z,14Z,17Z,20Z,23Z)-hexacosahexaenoyl-CoA + CO2 + CoA [RHEA:36947]
  (8Z,11Z,14Z,17Z,20Z,23Z)-hexacosahexaenoyl-CoA + malonyl-CoA + H(+) => 3-oxo-(10Z,13Z,16Z,19Z,22Z,25Z)-octacosahexaenoyl-CoA + CO2 + CoA [RHEA:36963]
  (10Z,13Z,16Z,19Z,22Z,25Z)-octacosahexaenoyl-CoA + malonyl-CoA + H(+) => 3-oxo-(12Z,15Z,18Z,21Z,24Z,27Z)-triacontahexaenoyl-CoA + CO2 + CoA [RHEA:36967]
  (12Z,15Z,18Z,21Z,24Z,27Z)-triacontahexaenoyl-CoA + malonyl-CoA + H(+) => 3-oxo-(14Z,17Z,20Z,23Z,26Z,29Z)-dotriacontahexaenoyl-CoA + CO2 + CoA [RHEA:36979] PMID:23479632
  (14Z,17Z,20Z,23Z,26Z,29Z)-dotriacontahexaenoyl-CoA + malonyl-CoA + H(+) => 3-oxo-(16Z,19Z,22Z,25Z,28Z,31Z)-tetratriacontahexaenoyl-CoA + CO2 + CoA [RHEA:36983] PMID:23479632
  (16Z,19Z,22Z,25Z,28Z,31Z)-tetratriacontahexaenoyl-CoA + malonyl-CoA + H(+) => 3-oxo-(18Z,21Z,24Z,27Z,30Z,33Z)-hexatriacontahexaenoyl-CoA + CO2 + CoA [RHEA:36995]
  (9Z,12Z,15Z,18Z,21Z)-tetracosapentaenoyl-CoA + malonyl-CoA + H(+) => 3-oxo-(11Z,14Z,17Z,20Z,23Z)-hexacosapentaenoyl-CoA + CO2 + CoA [RHEA:37243]
  Location: Endoplasmic reticulum membrane; Multi-pass membrane protein
  Function: Catalyzes the first and rate-limiting reaction of the four reactions that constitute the long-chain fatty acids elongation cycle. This endoplasmic reticulum-bound enzymatic process allows the addition of 2 carbons to the chain of long- and very long-chain fatty acids (VLCFAs) per cycle. Condensing enzyme that catalyzes the synthesis of very long chain saturated (VLC-SFA) and polyunsaturated (PUFA) fatty acids that are involved in multiple biological processes as precursors of membrane lipids and lipid mediators. May play a critical role in early brain and skin development.
  Evidence for the pathway: experimental (PMID:20937905, PMID:23479632)
Member: Very long chain fatty acid elongase 6, gene ELOVL6, UniProt Q9H5J4, EC 2.3.1.199
  a very-long-chain acyl-CoA + malonyl-CoA + H(+) = a very-long-chain 3-oxoacyl-CoA + CO2 + CoA [RHEA:32727] PMID:19575253, PMID:20937905, PMID:25003994
  hexadecanoyl-CoA + malonyl-CoA + H(+) => 3-oxooctadecanoyl-CoA + CO2 + CoA [RHEA:35315] PMID:19575253, PMID:20937905, PMID:25003994
  (9Z)-hexadecenoyl-CoA + malonyl-CoA + H(+) => 3-oxo-(11Z)-octadecenoyl-CoA + CO2 + CoA [RHEA:39675]
  dodecanoyl-CoA + malonyl-CoA + H(+) => 3-oxotetradecanoyl-CoA + CO2 + CoA [RHEA:60140]
  tetradecanoyl-CoA + malonyl-CoA + H(+) => 3-oxohexadecanoyl-CoA + CO2 + CoA [RHEA:39167] PMID:19575253
  (9Z)-octadecenoyl-CoA + malonyl-CoA + H(+) => 3-oxo-(11Z)-eicosenoyl-CoA + CO2 + CoA [RHEA:36511] PMID:20937905
  (9Z,12Z)-octadecadienoyl-CoA + malonyl-CoA + H(+) => (11Z,14Z)-3-oxoicosa-11,14-dienoyl-CoA + CO2 + CoA [RHEA:36503] PMID:20937905
  (9Z,12Z,15Z)-octadecatrienoyl-CoA + malonyl-CoA + H(+) => (11Z,14Z,17Z)-3-oxoeicosatrienoyl-CoA + CO2 + CoA [RHEA:36523] PMID:20937905
  Regulation: The reaction is stimulated by the presence of HSD17B12, the enzyme catalyzing the second step of the elongation cycle.
  Location: Endoplasmic reticulum membrane; Multi-pass membrane protein
  Function: Catalyzes the first and rate-limiting reaction of the four reactions that constitute the long-chain fatty acids elongation cycle. This endoplasmic reticulum-bound enzymatic process allows the addition of 2 carbons to the chain of long- and very long-chain fatty acids (VLCFAs) per cycle. Condensing enzyme that elongates fatty acids with 12, 14 and 16 carbons with higher activity toward C16:0 acyl-CoAs. Catalyzes the synthesis of unsaturated C16 long chain fatty acids and, to a lesser extent, C18:0 and those with low desaturation degree. May participate in the production of saturated and monounsaturated VLCFAs of different chain lengths that are involved in multiple biological processes as precursors of membrane lipids and lipid mediators.
  Evidence for the pathway: experimental (PMID:20937905)
Member: Very long chain fatty acid elongase 7, gene ELOVL7, UniProt A1L3X0, EC 2.3.1.199
  a very-long-chain acyl-CoA + malonyl-CoA + H(+) => a very-long-chain 3-oxoacyl-CoA + CO2 + CoA [RHEA:32727] PMID:20937905, PMID:21959040, PMID:34117479
  eicosanoyl-CoA + malonyl-CoA + H(+) => 3-oxodocosanoyl-CoA + CO2 + CoA [RHEA:35327] PMID:20937905, PMID:21959040
  (5Z,8Z,11Z,14Z)-eicosatetraenoyl-CoA + malonyl-CoA + H(+) => (7Z,10Z,13Z,16Z)-3-oxodocosatetraenoyl-CoA + CO2 + CoA [RHEA:36475] PMID:20937905, PMID:21959040
  (6Z,9Z,12Z)-octadecatrienoyl-CoA + malonyl-CoA + H(+) => 3-oxo-(8Z,11Z,14Z)-eicosatrienoyl-CoA + CO2 + CoA [RHEA:35379] PMID:20937905, PMID:21959040
  (9Z,12Z)-octadecadienoyl-CoA + malonyl-CoA + H(+) => (11Z,14Z)-3-oxoicosa-11,14-dienoyl-CoA + CO2 + CoA [RHEA:36503] PMID:20937905, PMID:21959040
  (9Z)-octadecenoyl-CoA + malonyl-CoA + H(+) => 3-oxo-(11Z)-eicosenoyl-CoA + CO2 + CoA [RHEA:36511] PMID:20937905, PMID:21959040
  octadecanoyl-CoA + malonyl-CoA + H(+) => 3-oxoeicosanoyl-CoA + CO2 + CoA [RHEA:35319] PMID:20937905, PMID:21959040, PMID:34117479
  hexadecanoyl-CoA + malonyl-CoA + H(+) => 3-oxooctadecanoyl-CoA + CO2 + CoA [RHEA:35315] PMID:20937905, PMID:21959040
  (9Z,12Z,15Z)-octadecatrienoyl-CoA + malonyl-CoA + H(+) => (11Z,14Z,17Z)-3-oxoeicosatrienoyl-CoA + CO2 + CoA [RHEA:36523] PMID:20937905, PMID:21959040
  Location: Endoplasmic reticulum membrane; Multi-pass membrane protein
  Function: Catalyzes the first and rate-limiting reaction of the four reactions that constitute the long-chain fatty acids elongation cycle. This endoplasmic reticulum-bound enzymatic process allows the addition of 2 carbons to the chain of long- and very long-chain fatty acids (VLCFAs) per cycle. Condensing enzyme with higher activity toward C18 acyl-CoAs, especially C18:3(n-3) acyl-CoAs and C18:3(n-6)-CoAs. Also active toward C20:4-, C18:0-, C18:1-, C18:2- and C16:0-CoAs, and weakly toward C20:0-CoA. Little or no activity toward C22:0-, C24:0-, or C26:0-CoAs. May participate in the production of saturated and polyunsaturated VLCFAs of different chain lengths that are involved in multiple biological processes as precursors of membrane lipids and lipid mediators.
  Evidence for the pathway: experimental (PMID:20937905, PMID:21959040)
Member: Fatty acid synthase, gene FASN, UniProt P49327, EC 2.3.1.85, 2.3.1.38, 2.3.1.39, 2.3.1.41, 1.1.1.100, 4.2.1.59, 1.3.1.39, 3.1.2.14
  acetyl-CoA + n malonyl-CoA + 2n NADPH + 2n H(+) = a long-chain fatty acid + (n+1) CoA + n CO2 + 2n NADP(+). PMID:16215233, PMID:26851298, PMID:7567999, PMID:8962082, PMID:9356448
  holo-[ACP] + acetyl-CoA => acetyl-[ACP] + CoA [RHEA:41788] PMID:26851298, PMID:7567999, PMID:8962082, PMID:9356448
  holo-[ACP] + malonyl-CoA => malonyl-[ACP] + CoA [RHEA:41792] PMID:26851298, PMID:7567999, PMID:8962082, PMID:9356448
  a fatty acyl-[ACP] + malonyl-[ACP] + H(+) => a 3-oxoacyl-[ACP] + holo-[ACP] + CO2 [RHEA:22836] PMID:26851298, PMID:7567999, PMID:8962082, PMID:9356448
  a 3-oxoacyl-[ACP] + NADPH + H(+) => a (3R)-hydroxyacyl-[ACP] + NADP(+) [RHEA:17397] PMID:26851298, PMID:7567999, PMID:8962082, PMID:9356448
  a (3R)-hydroxyacyl-[ACP] => a (2E)-enoyl-[ACP] + H2O [RHEA:13097] PMID:26851298, PMID:7567999, PMID:8962082, PMID:9356448
  a (2E)-enoyl-[ACP] + NADPH + H(+) => a 2,3-saturated acyl-[ACP] + NADP(+) [RHEA:22564] PMID:26851298, PMID:7567999, PMID:8962082, PMID:9356448
  hexadecanoyl-[ACP] + H2O => hexadecanoate + holo-[ACP] + H(+) [RHEA:41932] PMID:15507492, PMID:7567999, PMID:8962082, PMID:9356448
  acetyl-[ACP] + malonyl-[ACP] + H(+) => 3-oxobutanoyl-[ACP] + holo-[ACP] + CO2 [RHEA:41800] PMID:7567999, PMID:8962082, PMID:9356448
  3-oxobutanoyl-[ACP] + NADPH + H(+) => (3R)-hydroxybutanoyl-[ACP] + NADP(+) [RHEA:41804] PMID:7567999, PMID:8962082, PMID:9356448
  (3R)-hydroxybutanoyl-[ACP] => (2E)-butenoyl-[ACP] + H2O [RHEA:41808] PMID:7567999, PMID:8962082, PMID:9356448
  (2E)-butenoyl-[ACP] + NADPH + H(+) => butanoyl-[ACP] + NADP(+) [RHEA:41812] PMID:7567999, PMID:8962082, PMID:9356448
  butanoyl-[ACP] + malonyl-[ACP] + H(+) => 3-oxohexanoyl-[ACP] + holo-[ACP] + CO2 [RHEA:41820] PMID:7567999, PMID:8962082, PMID:9356448
  3-oxohexanoyl-[ACP] + NADPH + H(+) => (3R)-hydroxyhexanoyl-[ACP] + NADP(+) [RHEA:41824] PMID:7567999, PMID:8962082, PMID:9356448
  (3R)-hydroxyhexanoyl-[ACP] => (2E)-hexenoyl-[ACP] + H2O [RHEA:41828] PMID:7567999, PMID:8962082, PMID:9356448
  (2E)-hexenoyl-[ACP] + NADPH + H(+) => hexanoyl-[ACP] + NADP(+) [RHEA:41832] PMID:7567999, PMID:8962082, PMID:9356448
  hexanoyl-[ACP] + malonyl-[ACP] + H(+) => 3-oxooctanoyl-[ACP] + holo-[ACP] + CO2 [RHEA:41836] PMID:7567999, PMID:8962082, PMID:9356448
  3-oxooctanoyl-[ACP] + NADPH + H(+) => (3R)-hydroxyoctanoyl-[ACP] + NADP(+) [RHEA:41840] PMID:7567999, PMID:8962082, PMID:9356448
  (3R)-hydroxyoctanoyl-[ACP] => (2E)-octenoyl-[ACP] + H2O [RHEA:41844] PMID:7567999, PMID:8962082, PMID:9356448
  (2E)-octenoyl-[ACP] + NADPH + H(+) => octanoyl-[ACP] + NADP(+) [RHEA:41848] PMID:7567999, PMID:8962082, PMID:9356448
  octanoyl-[ACP] + malonyl-[ACP] + H(+) => 3-oxodecanoyl-[ACP] + holo-[ACP] + CO2 [RHEA:41852] PMID:7567999, PMID:8962082, PMID:9356448
  3-oxodecanoyl-[ACP] + NADPH + H(+) => (3R)-hydroxydecanoyl-[ACP] + NADP(+) [RHEA:41856] PMID:7567999, PMID:8962082, PMID:9356448
  (3R)-hydroxydecanoyl-[ACP] => (2E)-decenoyl-[ACP] + H2O [RHEA:41860] PMID:7567999, PMID:8962082, PMID:9356448
  (2E)-decenoyl-[ACP] + NADPH + H(+) => decanoyl-[ACP] + NADP(+) [RHEA:41864] PMID:7567999, PMID:8962082, PMID:9356448
  decanoyl-[ACP] + malonyl-[ACP] + H(+) => 3-oxododecanoyl-[ACP] + holo-[ACP] + CO2 [RHEA:41868] PMID:7567999, PMID:8962082, PMID:9356448
  3-oxododecanoyl-[ACP] + NADPH + H(+) => (3R)-hydroxydodecanoyl-[ACP] + NADP(+) [RHEA:41872] PMID:7567999, PMID:8962082, PMID:9356448
  (3R)-hydroxydodecanoyl-[ACP] => (2E)-dodecenoyl-[ACP] + H2O [RHEA:41876] PMID:7567999, PMID:8962082, PMID:9356448
  (2E)-dodecenoyl-[ACP] + NADPH + H(+) => dodecanoyl-[ACP] + NADP(+) [RHEA:41880] PMID:7567999, PMID:8962082, PMID:9356448
  dodecanoyl-[ACP] + malonyl-[ACP] + H(+) => 3-oxotetradecanoyl-[ACP] + holo-[ACP] + CO2 [RHEA:41884] PMID:7567999, PMID:8962082, PMID:9356448
  3-oxotetradecanoyl-[ACP] + NADPH + H(+) => (3R)-hydroxytetradecanoyl-[ACP] + NADP(+) [RHEA:41888] PMID:7567999, PMID:8962082, PMID:9356448
  (3R)-hydroxytetradecanoyl-[ACP] => (2E)-tetradecenoyl-[ACP] + H2O [RHEA:41892] PMID:7567999, PMID:8962082, PMID:9356448
  (2E)-tetradecenoyl-[ACP] + NADPH + H(+) => tetradecanoyl-[ACP] + NADP(+) [RHEA:41896] PMID:7567999, PMID:8962082, PMID:9356448
  tetradecanoyl-[ACP] + malonyl-[ACP] + H(+) => 3-oxohexadecanoyl-[ACP] + holo-[ACP] + CO2 [RHEA:41900] PMID:7567999, PMID:8962082, PMID:9356448
  3-oxohexadecanoyl-[ACP] + NADPH + H(+) => (3R)-hydroxyhexadecanoyl-[ACP] + NADP(+) [RHEA:41904] PMID:7567999, PMID:8962082, PMID:9356448
  (3R)-hydroxyhexadecanoyl-[ACP] => (2E)-hexadecenoyl-[ACP] + H2O [RHEA:41908] PMID:7567999, PMID:8962082, PMID:9356448
  (2E)-hexadecenoyl-[ACP] + NADPH + H(+) => hexadecanoyl-[ACP] + NADP(+) [RHEA:41912] PMID:7567999, PMID:8962082, PMID:9356448
  hexadecanoyl-[ACP] + malonyl-[ACP] + H(+) => 3-oxooctadecanoyl-[ACP] + holo-[ACP] + CO2 [RHEA:41916] PMID:7567999, PMID:8962082
  3-oxooctadecanoyl-[ACP] + NADPH + H(+) => (3R)-hydroxyoctadecanoyl-[ACP] + NADP(+) [RHEA:41920] PMID:7567999, PMID:8962082
  (3R)-hydroxyoctadecanoyl-[ACP] => (2E)-octadecenoyl-[ACP] + H2O [RHEA:41924] PMID:7567999, PMID:8962082
  (2E)-octadecenoyl-[ACP] + NADPH + H(+) => octadecanoyl-[ACP] + NADP(+) [RHEA:41928] PMID:7567999, PMID:8962082
  tetradecanoyl-[ACP] + H2O => tetradecanoate + holo-[ACP] + H(+) [RHEA:30123] PMID:8962082, PMID:9356448, PMID:7567999
  octadecanoyl-[ACP] + H2O => octadecanoate + holo-[ACP] + H(+) [RHEA:63204] PMID:15507492, PMID:7567999, PMID:8962082
  Regulation: Activated by S-nitrosylation which promotes enzyme dimerization (PubMed:26851298). Cerulenin, a potent non-competitive pharmacological inhibitor of FAS, binds covalently to the active site of the condensing enzyme region, inactivating a key enzyme step in fatty acid synthesis (PubMed:16969344).
  Location: Cytoplasm. Melanosome
  Function: Fatty acid synthetase is a multifunctional enzyme that catalyzes the de novo biosynthesis of long-chain saturated fatty acids starting from acetyl-CoA and malonyl-CoA in the presence of NADPH. This multifunctional protein contains 7 catalytic activities and a site for the binding of the prosthetic group 4'-phosphopantetheine of the acyl carrier protein ([ACP]) domain.
  Function: (Microbial infection) Fatty acid synthetase activity is required for SARS coronavirus-2/SARS-CoV-2 replication.
  Evidence for the pathway: experimental (PMID:7567999, PMID:8962082, PMID:9356448)
Member: Very-long-chain (3R)-3-hydroxyacyl-CoA dehydratase 1, gene HACD1, UniProt B0YJ81, EC 4.2.1.134
  a very-long-chain (3R)-3-hydroxyacyl-CoA => a very-long-chain (2E)-enoyl-CoA + H2O [RHEA:45812] PMID:18554506, PMID:23933735
  (3R)-hydroxyhexadecanoyl-CoA => (2E)-hexadecenoyl-CoA + H2O [RHEA:39159] PMID:18554506
  (3R)-hydroxyoctadecanoyl-CoA => (2E)-octadecenoyl-CoA + H2O [RHEA:39155] PMID:18554506
  (3R)-hydroxyeicosanoyl-CoA => (2E)-eicosenoyl-CoA + H2O [RHEA:39175] PMID:18554506
  (3R)-hydroxydocosanoyl-CoA => (2E)-docosenoyl-CoA + H2O [RHEA:39187] PMID:18554506
  (3R)-hydroxytetracosanoyl-CoA => (2E)-tetracosenoyl-CoA + H2O [RHEA:39199] PMID:18554506
  (3R)-hydroxyhexacosanoyl-CoA => (2E)-hexacosenoyl-CoA + H2O [RHEA:39211] PMID:18554506
  Location: [Isoform 1]: Endoplasmic reticulum membrane; Multi-pass membrane protein
  Evidence for the pathway: experimental (PMID:18554506)
Member: Very-long-chain (3R)-3-hydroxyacyl-CoA dehydratase 2, gene HACD2, UniProt Q6Y1H2, EC 4.2.1.134
  a very-long-chain (3R)-3-hydroxyacyl-CoA => a very-long-chain (2E)-enoyl-CoA + H2O [RHEA:45812] PMID:18554506
  (3R)-hydroxyhexadecanoyl-CoA => (2E)-hexadecenoyl-CoA + H2O [RHEA:39159] PMID:18554506
  (3R)-hydroxyoctadecanoyl-CoA => (2E)-octadecenoyl-CoA + H2O [RHEA:39155] PMID:18554506
  (3R)-hydroxyeicosanoyl-CoA => (2E)-eicosenoyl-CoA + H2O [RHEA:39175] PMID:18554506
  (3R)-hydroxydocosanoyl-CoA => (2E)-docosenoyl-CoA + H2O [RHEA:39187] PMID:18554506
  (3R)-hydroxytetracosanoyl-CoA => (2E)-tetracosenoyl-CoA + H2O [RHEA:39199] PMID:18554506
  (3R)-hydroxyhexacosanoyl-CoA => (2E)-hexacosenoyl-CoA + H2O [RHEA:39211] PMID:18554506
  Location: Endoplasmic reticulum membrane; Multi-pass membrane protein
  Function: Catalyzes the third of the very long-chain fatty acids (VLCFA) elongation four-step cycle (condensation, reduction, dehydration, and reduction). This endoplasmic reticulum-elongation process is characterized by the addition of two carbons to the lipid chain through each cycle. This enzyme catalyzes the dehydration of the 3-hydroxyacyl-CoA intermediate into trans-2,3-enoyl-CoA, within each cycle of elongation. Therefore, it participates in the production of various VLCFAs involved in multiple biological processes as precursors of membrane lipids and lipid mediators.
  Evidence for the pathway: experimental (PMID:18554506)
Member: Very-long-chain (3R)-3-hydroxyacyl-CoA dehydratase 3, gene HACD3, UniProt Q9P035, EC 4.2.1.134
  a very-long-chain (3R)-3-hydroxyacyl-CoA => a very-long-chain (2E)-enoyl-CoA + H2O [RHEA:45812] PMID:18554506
  (3R)-hydroxyhexadecanoyl-CoA => (2E)-hexadecenoyl-CoA + H2O [RHEA:39159] PMID:18554506
  Location: Endoplasmic reticulum membrane; Multi-pass membrane protein
  Evidence for the pathway: experimental (PMID:18554506)
Member: Very-long-chain (3R)-3-hydroxyacyl-CoA dehydratase 4, gene HACD4, UniProt Q5VWC8, EC 4.2.1.134
  a very-long-chain (3R)-3-hydroxyacyl-CoA => a very-long-chain (2E)-enoyl-CoA + H2O [RHEA:45812] PMID:18554506
  (3R)-hydroxyhexadecanoyl-CoA => (2E)-hexadecenoyl-CoA + H2O [RHEA:39159] PMID:18554506
  Location: Endoplasmic reticulum membrane; Multi-pass membrane protein
  Evidence for the pathway: experimental (PMID:18554506)
Member: Very-long-chain 3-oxoacyl-CoA reductase, gene HSD17B12, UniProt Q53GQ0, EC 1.1.1.330, 1.1.1.62
  a very-long-chain (3R)-3-hydroxyacyl-CoA + NADP(+) = a very-long-chain 3-oxoacyl-CoA + NADPH + H(+) [RHEA:48680] PMID:12482854
  17beta-estradiol + NAD(+) = estrone + NADH + H(+) [RHEA:24612] PMID:16166196
  17beta-estradiol + NADP(+) = estrone + NADPH + H(+) [RHEA:24616] PMID:16166196
  3-oxooctadecanoyl-CoA + NADPH + H(+) = (3R)-hydroxyoctadecanoyl-CoA + NADP(+) [RHEA:39151] PMID:12482854
  (7Z,10Z,13Z,16Z)-3-oxodocosatetraenoyl-CoA + NADPH + H(+) = (3R)-hydroxy-(7Z,10Z,13Z,16Z)-docosatetraenoyl-CoA + NADP(+) [RHEA:39323] PMID:12482854
  3-oxo-(7Z,10Z,13Z,16Z,19Z)-docosapentaenoyl-CoA + NADPH + H(+) = (3R)-hydroxy-(7Z,10Z,13Z,16Z,19Z)-docosapentaenoyl-CoA + NADP(+) [RHEA:39459] PMID:12482854
  3-oxo-(8Z,11Z,14Z)-eicosatrienoyl-CoA + NADPH + H(+) = (3R)-hydroxy-(8Z,11Z,14Z)-eicosatrienoyl-CoA + NADP(+) [RHEA:39311] PMID:12482854
  Location: Endoplasmic reticulum membrane; Multi-pass membrane protein
  Function: Catalyzes the second of the four reactions of the long-chain fatty acids elongation cycle. This endoplasmic reticulum-bound enzymatic process, allows the addition of two carbons to the chain of long- and very long-chain fatty acids/VLCFAs per cycle. This enzyme has a 3-ketoacyl-CoA reductase activity, reducing 3-ketoacyl-CoA to 3-hydroxyacyl-CoA, within each cycle of fatty acid elongation. Thereby, it may participate in the production of VLCFAs of different chain lengths that are involved in multiple biological processes as precursors of membrane lipids and lipid mediators. May also catalyze the transformation of estrone (E1) into estradiol (E2) and play a role in estrogen formation.
  Evidence for the pathway: experimental (PMID:12482854)
Member: (3R)-3-hydroxyacyl-CoA dehydrogenase, gene HSD17B8, UniProt Q92506, EC 1.1.1.n12, 1.1.1.62, 1.1.1.239
  a (3R)-3-hydroxyacyl-CoA + NAD(+) => a 3-oxoacyl-CoA + NADH + H(+) [RHEA:32711] PMID:19571038, PMID:25203508
  17beta-estradiol + NAD(+) <=> estrone + NADH + H(+) [RHEA:24612] PMID:17978863
  testosterone + NAD(+) => androst-4-ene-3,17-dione + NADH + H(+) [RHEA:14929] PMID:17978863
  17beta-hydroxy-5alpha-androstan-3-one + NAD(+) => 5alpha-androstan-3,17-dione + NADH + H(+) [RHEA:41992] PMID:17978863
  Location: Mitochondrion matrix
  Function: Required for the solubility and assembly of the heterotetramer 3-ketoacyl-[acyl carrier protein] (ACP) reductase functional complex (KAR or KAR1) that forms part of the mitochondrial fatty acid synthase (mtFAS). Alpha-subunit of the KAR complex that acts as a scaffold protein required for the stability of carbonyl reductase type-4 (CBR4, beta-subunit of the KAR complex) and for its 3-ketoacyl-ACP reductase activity, thereby participating in mitochondrial fatty acid biosynthesis. Catalyzes the NAD-dependent conversion of (3R)-3-hydroxyacyl-CoA into 3-ketoacyl-CoA (3-oxoacyl-CoA) with no chain length preference; this enzymatic activity is not needed for the KAR function (PubMed:19571038, PubMed:25203508, PubMed:30508570). Prefers (3R)-3-hydroxyacyl-CoA over (3S)-3-hydroxyacyl-CoA and displays enzymatic activity only in the presence of NAD(+) (PubMed:19571038). Cooperates with enoyl-CoA hydratase 1 in mitochondria, together they constitute an alternative route to the auxiliary enzyme pathways for the breakdown of Z-PUFA (cis polyunsaturated fatty acid) enoyl-esters (Probable) (PubMed:30508570). NAD-dependent 17-beta-hydroxysteroid dehydrogenase with highest activity towards estradiol (17beta-estradiol or E2). Has very low activity towards testosterone and dihydrotestosterone (17beta-hydroxy-5alpha-androstan-3-one). Primarily an oxidative enzyme, it can switch to a reductive mode determined in the appropriate physiologic milieu and catalyze the reduction of estrone (E1) to form biologically active 17beta-estradiol (PubMed:17978863).
  Evidence for the pathway: experimental (PMID:25203508)
Member: Malonyl-CoA-acyl carrier protein transacylase, mitochondrial, gene MCAT, UniProt Q8IVS2, EC 2.3.1.39
  holo-[ACP] + malonyl-CoA => malonyl-[ACP] + CoA [RHEA:41792] PMID:12882974, PMID:19549604
  Location: Mitochondrion
Member: 3-oxoacyl-[acyl-carrier-protein] synthase, mitochondrial, gene OXSM, UniProt Q9NWU1, EC 2.3.1.41
  a fatty acyl-[ACP] + malonyl-[ACP] + H(+) => a 3-oxoacyl-[ACP] + holo-[ACP] + CO2 [RHEA:22836] PMID:15668256
  butanoyl-[ACP] + malonyl-[ACP] + H(+) => 3-oxohexanoyl-[ACP] + holo-[ACP] + CO2 [RHEA:41820] PMID:15668256
  hexanoyl-[ACP] + malonyl-[ACP] + H(+) => 3-oxooctanoyl-[ACP] + holo-[ACP] + CO2 [RHEA:41836] PMID:15668256
  octanoyl-[ACP] + malonyl-[ACP] + H(+) => 3-oxodecanoyl-[ACP] + holo-[ACP] + CO2 [RHEA:41852] PMID:15668256
  decanoyl-[ACP] + malonyl-[ACP] + H(+) => 3-oxododecanoyl-[ACP] + holo-[ACP] + CO2 [RHEA:41868] PMID:15668256
  dodecanoyl-[ACP] + malonyl-[ACP] + H(+) => 3-oxotetradecanoyl-[ACP] + holo-[ACP] + CO2 [RHEA:41884] PMID:15668256
  tetradecanoyl-[ACP] + malonyl-[ACP] + H(+) => 3-oxohexadecanoyl-[ACP] + holo-[ACP] + CO2 [RHEA:41900] PMID:15668256
  Regulation: Inhibited by cerulenin.
  Location: Mitochondrion
Member: Peroxisomal trans-2-enoyl-CoA reductase, gene PECR, UniProt Q9BY49, EC 1.3.1.38
  a (2E)-enoyl-CoA + NADPH + H(+) => a 2,3-saturated acyl-CoA + NADP(+) [RHEA:33763] PMID:10811639
  (2E)-decenoyl-CoA + NADPH + H(+) => decanoyl-CoA + NADP(+) [RHEA:44960] PMID:10811639
  (2E)-hexenoyl-CoA + NADPH + H(+) => hexanoyl-CoA + NADP(+) [RHEA:44956]
  (2E)-octenoyl-CoA + NADPH + H(+) => octanoyl-CoA + NADP(+) [RHEA:44952]
  (2E)-dodecenoyl-CoA + NADPH + H(+) => dodecanoyl-CoA + NADP(+) [RHEA:44964]
  (2E)-tetradecenoyl-CoA + NADPH + H(+) => tetradecanoyl-CoA + NADP(+) [RHEA:44968]
  Location: Peroxisome
  Function: Participates in chain elongation of fatty acids. Catalyzes the reduction of trans-2-enoyl-CoAs of varying chain lengths from 6:1 to 16:1, having maximum activity with 10:1 CoA. Has no 2,4-dienoyl-CoA reductase activity.
  Evidence for the pathway: experimental (PMID:10811639)
Member: Very-long-chain enoyl-CoA reductase, gene TECR, UniProt Q9NZ01, EC 1.3.1.93
  a very-long-chain (2E)-enoyl-CoA + NADPH + H(+) => a very-long-chain 2,3-saturated fatty acyl-CoA + NADP(+) [RHEA:14473] PMID:12482854
  (2E)-octadecenoyl-CoA + NADPH + H(+) => octadecanoyl-CoA + NADP(+) [RHEA:35351] PMID:12482854
  (2E,7Z,10Z,13Z,16Z)-docosapentaenoyl-CoA + NADPH + H(+) => (7Z,10Z,13Z,16Z)-docosatetraenoyl-CoA + NADP(+) [RHEA:39331] PMID:12482854
  (2E,7Z,10Z,13Z,16Z,19Z)-docosahexaenoyl-CoA + NADPH + H(+) => (7Z,10Z,13Z,16Z,19Z)-docosapentaenoyl-CoA + NADP(+) [RHEA:39467] PMID:12482854
  (2E,8Z,11Z,14Z)-eicosatetraenoyl-CoA + NADPH + H(+) => (8Z,11Z,14Z)-eicosatrienoyl-CoA + NADP(+) [RHEA:39319] PMID:12482854
  (2E)-hexadecenoyl-CoA + NADPH + H(+) => hexadecanoyl-CoA + NADP(+) [RHEA:36143] PMID:24220030, PMID:25049234
  Location: Endoplasmic reticulum membrane; Multi-pass membrane protein
  Function: Involved in both the production of very long-chain fatty acids for sphingolipid synthesis and the degradation of the sphingosine moiety in sphingolipids through the sphingosine 1-phosphate metabolic pathway (PubMed:25049234). Catalyzes the last of the four reactions of the long-chain fatty acids elongation cycle (PubMed:12482854). This endoplasmic reticulum-bound enzymatic process, allows the addition of 2 carbons to the chain of long- and very long-chain fatty acids/VLCFAs per cycle (PubMed:12482854). This enzyme reduces the trans-2,3-enoyl-CoA fatty acid intermediate to an acyl-CoA that can be further elongated by entering a new cycle of elongation (PubMed:12482854). Thereby, it participates in the production of VLCFAs of different chain lengths that are involved in multiple biological processes as precursors of membrane lipids and lipid mediators (PubMed:12482854). Catalyzes the saturation step of the sphingosine 1-phosphate metabolic pathway, the conversion of trans-2-hexadecenoyl-CoA to palmitoyl-CoA (PubMed:25049234).
  Evidence for the pathway: experimental (PMID:12482854, PMID:24220030, PMID:25049234)
